RHEA:56612: L-cysteinyl-[protein] + NAD(+) = S-(ADP-D-ribosyl)-L-cysteinyl-[protein] + nicotinamide + H(+)

Left side:
- L-cysteinyl-[protein]: GENERIC:10131; reactive part L-cysteine residue (CHEBI:29950)
- NAD(+) [NAD(1−)]: CHEBI:57540; formula C21H26N7O14P2, charge -1; SMILES NC(=O)c1ccc[n+]([C@@H]2O[C@H](COP(=O)([O-])OP(=O)([O-])OC[C@H]3O[C@@H](n4cnc5c(N)ncnc54)[C@H](O)[C@@H]3O)[C@@H](O)[C@H]2O)c1
Right side:
- S-(ADP-D-ribosyl)-L-cysteinyl-[protein]: GENERIC:14624; reactive part S-(ADP-D-ribosyl)-L-cysteine residue (CHEBI:140607)
- nicotinamide: CHEBI:17154; formula C6H6N2O, charge 0; SMILES NC(=O)c1cccnc1
- H(+) [hydron]: CHEBI:15378; formula H, charge 1; SMILES [H+]
Reaction SMILES (left to right): *N[C@@H](CS)C(*)=O.NC(=O)C1=CC=C[N+]([C@@H]2O[C@H](COP(=O)([O-])OP(=O)([O-])OC[C@H]3O[C@@H](N4C=NC5=C4N=CN=C5N)[C@H](O)[C@@H]3O)[C@@H](O)[C@H]2O)=C1>>*N[C@@H](CSC1O[C@H](COP(=O)([O-])OP(=O)([O-])OC[C@H]2O[C@@H](N3C=NC4=C3N=CN=C4N)[C@H](O)[C@@H]2O)[C@@H](O)[C@H]1O)C(*)=O.NC(=O)C1=CC=CN=C1.[H+]
Status: approved, chemically balanced.
Gene Ontology function: GO:0140803 NAD+-protein-cysteine ADP-ribosyltransferase activity

Enzymes curated in Swiss-Prot (14 proteins, 4 organisms):
- Homo sapiens (Human): PARP6, Protein mono-ADP-ribosyltransferase PARP6 (Q2NL67; experimental; PMID:25043379); TIPARP, Protein mono-ADP-ribosyltransferase TIPARP (Q7Z3E1; experimental; PMID:30373764); PARP8, Protein mono-ADP-ribosyltransferase PARP8 (Q8N3A8; physiological direction left-to-right; experimental; PMID:25043379); PARP12, Protein mono-ADP-ribosyltransferase PARP12 (Q9H0J9; physiological direction left-to-right; experimental; PMID:25043379); PARP11, Protein mono-ADP-ribosyltransferase PARP11 (Q9NR21; physiological direction left-to-right; experimental; PMID:25043379); SIRT4, NAD-dependent protein lipoamidase sirtuin-4, mitochondrial (Q9Y6E7; experimental; PMID:17715127)
- Bos taurus (Bovine): SIRT4, NAD-dependent protein lipoamidase sirtuin-4, mitochondrial (Q1JQC6; by sequence model)
- Mus musculus (Mouse): Parp8, Protein mono-ADP-ribosyltransferase PARP8 (Q3UD82; by similarity); Parp6, Protein mono-ADP-ribosyltransferase PARP6 (Q6P6P7; by similarity); Parp12, Protein mono-ADP-ribosyltransferase PARP12 (Q8BZ20; physiological direction left-to-right; by similarity); Tiparp, Protein mono-ADP-ribosyltransferase TIPARP (Q8C1B2; by similarity); Parp11, Protein mono-ADP-ribosyltransferase PARP11 (Q8CFF0; by similarity); Sirt4, NAD-dependent protein lipoamidase sirtuin-4, mitochondrial (Q8R216; by sequence model)
- Pongo abelii (Sumatran orangutan) (Pongo pygmaeus abelii): PARP6, Protein mono-ADP-ribosyltransferase PARP6 (Q5RDU4; by similarity)

Literature: PMID:17715127, PMID:16023112
